Organism: Homo sapiens
Source: PhosphoSitePlus regulatory sites

Modified sites with a known effect (1):
- S146 phosphorylation: VQKIYVIsLAEPRLP | function: protein conformation | PMID 23609930

Protein: DARS1 (aspartyl-tRNA synthetase 1)
Protein type: Aminoacyl-tRNA synthetase; EC 6.1.1.12; Ligase; Translation; Translation regulation
UniProt: P14868
